Organism: Brucella abortus (strain S19)

Member: 2-dehydro-3-deoxyphosphooctonate aldolase, gene kdsA (BAbS19_I10740), UniProt B2S5Y4, EC 2.5.1.55
  D-arabinose 5-phosphate + phosphoenolpyruvate + H2O = 3-deoxy-alpha-D-manno-2-octulosonate-8-phosphate + phosphate [RHEA:14053]
  Location: Cytoplasm
  Evidence for the pathway: by sequence model
Member: 3-deoxy-manno-octulosonate cytidylyltransferase, gene kdsB (BAbS19_I00340), UniProt B2S7U2, EC 2.7.7.38
  3-deoxy-alpha-D-manno-oct-2-ulosonate + CTP = CMP-3-deoxy-beta-D-manno-octulosonate + diphosphate [RHEA:23448]
  Location: Cytoplasm
  Function: Activates KDO (a required 8-carbon sugar) for incorporation into bacterial lipopolysaccharide in Gram-negative bacteria.
  Evidence for the pathway: by sequence model

Pathway: lipopolysaccharide biosynthesis (bacterial outer membrane biogenesis) in Brucella abortus (strain S19).
